Pathway figure: Soybean Seed Development: Fatty Acid and Phytohormone Metabolism and Their Interactions
Paper: Soybean Seed Development: Fatty Acid and Phytohormone Metabolism and Their Interactions. Quoc Thien. Nguyen, et al. Curr Genomics. 2016 Jun;17(3):241-260. PMC4869011, F4

Caption: Proposed cytokinin biosynthesis and metabolic pathways in Arabidopsis with numbers representing enzymes responsible for the illustrated conversions: (1) phosphatase, (2) 5’-ribonucleotide phosphohydrolase, (3) adenosine kinase, (4) adenosine nucleosidase, (5) purine nucleoside phosphorylase, (6) adenine phosphoribosyltransferase, (7) cis-trans isomerase, (8) zeatin reductase, (9) cis-hydroxylase, (10) LOG phosphoribohydrolase (Modified from [, , , ]). Abbreviations: HMBDP: (E)-4-hydroxy- 3-methyl-but-2-enyl diphosphate; DMAPP: Dimethylallyl pyrophosphate; MEP: Methylerythritol phosphate pathway; MVA: the mevalonate pathway; CYP735A: CK transhydroxylase; iP: Isopentenyladenine; Z: trans Zeatin; cZ: cis Zeatin; DZ: Dihydrozeatin; [9R] iP: Isopentenyladenosine; [9R]Z: trans Zeatin riboside; [9R]Z: cis Zeatin riboside, (cis; [9R]DZ: Dihydrozeatin riboside; [9R-NT]iP: Isopentenyladenosine monophosphate; [9R-NT]Z: trans Zeatin riboside monophosphate; [9R-NT] Z: cis Zeatin riboside monophosphate, (cis); [9R-NT]DZ: Dihydrozeatin riboside monophosphate; Ado: Adenosine; Ade: Adenine; AMP: Adenosine monophosphate; ADP: Adenosine diphosphates; ATP: Adenosine triphosphates.
